Pathway: IMP biosynthesis via de novo pathway
Organism: Sulfurimonas denitrificans (strain ATCC 33889 / DSM 1251) (Thiomicrospira denitrificans (strain ATCC 33889 / DSM 1251))

Class: Purine metabolism

Sub-pathway: 5-amino-1-(5-phospho-D-ribosyl)imidazole-4-carboxamide from 5-amino-1-(5-phospho-D-ribosyl)imidazole-4-carboxylate
Step 1 of 2: Phosphoribosylaminoimidazole-succinocarboxamide synthase, gene purC (Suden_0491), UniProt Q30TB0, EC 6.3.2.6
  5-amino-1-(5-phospho-D-ribosyl)imidazole-4-carboxylate + L-aspartate + ATP = (2S)-2-[5-amino-1-(5-phospho-beta-D-ribosyl)imidazole-4-carboxamido]succinate + ADP + phosphate + 2 H(+) [RHEA:22628]
  Evidence for the pathway: by sequence model

Sub-pathway: N(2)-formyl-N(1)-(5-phospho-D-ribosyl)glycinamide from N(1)-(5-phospho-D-ribosyl)glycinamide (formate route)
Step 1 of 1: Formate-dependent phosphoribosylglycinamide formyltransferase, gene purT (Suden_0033), UniProt Q30UL7, EC 6.3.1.21
  N(1)-(5-phospho-beta-D-ribosyl)glycinamide + formate + ATP => N(2)-formyl-N(1)-(5-phospho-beta-D-ribosyl)glycinamide + ADP + phosphate + H(+) [RHEA:24829]
  Evidence for the pathway: by sequence model

Sub-pathway: 5-amino-1-(5-phospho-D-ribosyl)imidazole from N(2)-formyl-N(1)-(5-phospho-D-ribosyl)glycinamide
Step 1 of 2: Phosphoribosylformylglycinamidine synthase subunit PurL, gene purL (Suden_0547), UniProt Q30T55, EC 6.3.5.3
  N(2)-formyl-N(1)-(5-phospho-beta-D-ribosyl)glycinamide + L-glutamine + ATP + H2O = 2-formamido-N(1)-(5-O-phospho-beta-D-ribosyl)acetamidine + L-glutamate + ADP + phosphate + H(+) [RHEA:17129]
  Location: Cytoplasm
  Evidence for the pathway: by sequence model
Step 1 of 2: Phosphoribosylformylglycinamidine synthase subunit PurQ, gene purQ (Suden_0489), UniProt Q30TB2, EC 6.3.5.3, 3.5.1.2
  N(2)-formyl-N(1)-(5-phospho-beta-D-ribosyl)glycinamide + L-glutamine + ATP + H2O = 2-formamido-N(1)-(5-O-phospho-beta-D-ribosyl)acetamidine + L-glutamate + ADP + phosphate + H(+) [RHEA:17129]
  L-glutamine + H2O = L-glutamate + NH4(+) [RHEA:15889]
  Location: Cytoplasm
  Evidence for the pathway: by sequence model
